MNXR169286: reaction in the MetaNetX namespace

Reaction: AH2 (MNXM1105763) + (4Z,7Z,10Z,13Z,16Z,19Z)-docosahexaenoate (MNXM7161) + O2 (MNXM735438) = 17R-hydroxy-(4Z,7Z,10Z,13Z,15E,19Z)-docosahexaenoate (MNXM33735) + A (MNXM35) + H2O (WATER)
Not balanced or not checked.
Compounds:
- AH2 (MNXM1105763; chebi:17499), H4*, charge 0, SMILES [H][*]([H])([H])[H]
- (4Z,7Z,10Z,13Z,16Z,19Z)-docosahexaenoate (MNXM7161; chebi:77016), C22H31O2, charge -1, SMILES CC/C=C\C/C=C\C/C=C\C/C=C\C/C=C\C/C=C\CCC(=O)[O-]
- O2 (MNXM735438; chebi:15379), O2, charge 0, SMILES O=O
- 17R-hydroxy-(4Z,7Z,10Z,13Z,15E,19Z)-docosahexaenoate (MNXM33735; chebi:90814), C22H31O3, charge -1, SMILES CC/C=C\C[C@@H](O)/C=C/C=C\C/C=C\C/C=C\C/C=C\CCC(=O)[O-]
- A (MNXM35; chebi:13193), H4*, charge 0, SMILES [H][*]([H])([H])[H]
- H2O (WATER; mnx:WATER), H2O, charge 0, SMILES [H]O[H]

The same reaction in each source database:
- Rhea 48816: (4Z,7Z,10Z,13Z,16Z,19Z)-docosahexaenoate + AH2 + O2 = 17R-hydroxy-(4Z,7Z,10Z,13Z,15E,19Z)-docosahexaenoate + A + H2O
